Signaling pathways in the plant defense response regulated by silicon (Si)
Role of Silicon on Plant–Pathogen Interactions. Min Wang, et al. Front Plant Sci. 2017;8:701. PMC5418358, F2

Signaling pathways in the plant defense response regulated by silicon (Si). Crosstalk between signaling pathways in plant defense originating from the actions of salicylic acid (SA), jasmonic acid (JA), and ethylene (ET) are demonstrated, as well as their interactions in modulating the defensive response regulated by Si. The SA signaling pathway mainly involves in biotrophs disease, whereas JA and ET signaling pathways attribute to necrotrophs disease. T, negative effect; purple stars, positive effect; red, increased or up-regulated by Si supply. The networking of signaling pathways are modified from .

Possible Homo sapiens genes, matched automatically to the figure's text: EBF2, ETF1, LOX, NPR1, EBF1, SI, KLK15, KITLG
